SynGO synapse annotation of Gphn
GO-CAM causal activity model. Organism: Mus musculus.
Rationale: The paper shows that in KO mice for gephyrin synaptic localization of GABA(A) receptors is impaired. 29/3/2017 Pim - The clustering of GABARs is shown to be at synapses in Fig.3 via colocalization of the presynaptic marker synaptophysin. - The "regulation ..." box is not checked because gephyrin is a scaffolding protein.. Experimental description: The creation and phenotype of geph / mice have been described previously (Feng et al., 1998) p. 9290.

Annotated activities:
1. activity of Gphn [PMID 10531433]
   part of: neurotransmitter receptor localization to postsynaptic specialization membrane (occurs in GABA-ergic synapse (part of spinal cord)) [PMID 10531433]
2. activity of Gphn [PMID 10531433]
   part of: neurotransmitter receptor localization to postsynaptic specialization membrane (occurs in GABA-ergic synapse (part of hippocampal formation)) [PMID 10531433]

Gene products: Gphn